Autophagy and apoptosis in the early and late stage of IAV-SP mixed infection
Role of Autophagy and Apoptosis in the Postinfluenza Bacterial Pneumonia. Zhen Qin, et al. Biomed Res Int. 2016;2016:3801026. PMC4916274, Figure 1

Autophagy and apoptosis in the early and late stage of IAV-SP mixed infection. In the figure, the orange arrows represent links of stimulation, whereas the green bars correspond to inhibitory links. (a) Autophagy and apoptosis seem to act as sequential events after IAV infection. NS1 plays a critical role in regulating IAV-induced autophagy and apoptosis. M2 is necessary for the formation of autophagosomes. The latter delays the development of apoptosis. PB1-F2 induces inflammatory response, which has a mutual promotion with apoptosis. PB1-F2 of PR8 can cause apoptosis of monocytes. Both apoptosis and inflammation contribute to secondary bacterial infection. Recognition of viral dsRNA by TLR of alveolar macrophages promotes IFN-γ production, which prevents macrophages from clearing bacteria (such as SP). (b) SP triggers autophagy by interacting with TLR4 and TLR2 through RIPI-P38 signaling and JNK signaling, respectively. By the interaction of SP and TLR2, M2 alveolar macrophages (M2 AM) polarized from monocytes help maintain the lung homeostasis. PLY stimulate autophagy through ROS hypergeneration and PI3K-I/Akt/mTOR pathway. In addition, SP causes IFN-γ increase, together with autophagy and the maintenance of lung homeostasis, which alleviates subsequent IAV infection.
